galiellalactone
Homo sapiens, Comparative Toxicogenomics Database, MeSH C416043

Galiellalactone results in decreased expression of mRNA:
- FKBP5, KLK3, TMPRSS2 (PMID 30254184)

Galiellalactone results in decreased activity of protein:
- STAT3 (PMID 30254184)

Interactions in context:
- [galiellalactone results in decreased activity of STAT3 protein] which results in decreased activity of AR protein (PMID 30254184)
